Relations of Homo sapiens SLC25A22 in Comparative Toxicogenomics Database, through Pathway Commons
Pathway Commons computed the links between genes from records about chemicals. Many just mean that two genes share a chemical or a treatment in the cited papers.

SLC25A22 has its expression controlled by INS [PMID 28628672]; TGFB1 [PMID 30165855].
SLC25A22 is affected by 17beta-estradiol [PMID 23019147, 30165855, 31614463]; 2-palmitoylglycerol [PMID 37199045]; 3-isobutyl-1-methyl-7H-xanthine [PMID 28628672]; 4,4'-sulfonyldiphenol [PMID 34186270]; Bisphenol B [PMID 34186270]; Mercury [PMID 19937285]; Resveratrol [PMID 23557933]; Selenium [PMID 19244175]; acrolein [PMID 32699268]; alpha-pinene [PMID 32699268]; atrazine [PMID 22378314, 36841081]; benzo[a]pyrene [PMID 27901495]; bisphenol A [PMID 34186270]; bisphenol F [PMID 28628672]; dexamethasone [PMID 28628672]; doxorubicin [PMID 29803840]; genistein [PMID 23019147]; hydrogen peroxide [PMID 20044591]; indometacin [PMID 28628672]; ivermectin [PMID 32959892]; nickel atom [PMID 24768652, 25583101]; ozone [PMID 32699268, 35430440]; paracetamol [PMID 25704631, 33387578]; perfluorooctanoic acid [PMID 26879310]; rifampicin [PMID 27199754].
SLC25A22 is affected by silicon dioxide [PMID 25895662]; sodium arsenite [PMID 34032870]; sunitinib [PMID 31533062]; thapsigargin [PMID 22378314]; triclosan [PMID 30510588]; tunicamycin [PMID 22378314]; valproic acid [PMID 25979313, 29154799]; volatile organic compound [PMID 32699268].